Pathway figure: Pathways that modulate canonical Wnt signaling
Paper: Wnt signaling and colon carcinogenesis: Beyond APC. Rani Najdi, et al. J Carcinog. 2011;10:5. PMC3072659, Figure 1
Candidate Homo sapiens genes, from OCR of the figure and alias matching: EGF, HGF, LRP5, LRP6, GRB2, APC, CTNNB1, BCL9

Caption: Pathways that modulate canonical Wnt signaling. Canonical Wnt signaling requires Frizzled (Fz) receptors and a LRP5/6 co-receptor. This signal induces stabilization of β-catenin through Dishevelled (Dvl)-mediated inhibition of the destruction complex. Stabilized β-cateninaccumulates in the nucleus where TCFs recruits it and associated co-regulators BCL9 and Pygopus (Pygo) to Wnt target genes for regulation. Tankyrase is an enzyme recently discovered to inactivate the destruction complex through ADP PARsylation of Axin. Secreted inhibitors such as DKK-1, DKK-2, and DKK-3 prevent canonical signaling through negative actions on LRP5/6. Secreted inhibitors such as the SFRPs inhibit all types of Wnt signaling by direct binding to Wnt ligands (WIF and others not shown). Wnt ligands are present in the tumor microenvironment through production by cancer cells and infiltrating lymphocytes and macrophages (green cells),which release Wnt 5a. Non-canonical types of Wnt signaling do not involve LRP5/6 co-receptors, and they trigger multiple kinase cascades, including those that involve calcium/calmodulin-dependent kinase II (CaMKII), protein kinase C (PKC), and others (c-Jun-N-terminal kinase and the planar cell polarity pathway not shown). Activation of these signals can inhibit the actions of LEF/TCFs, including the nuclear export of TCF-1, even in colon cancer cells where the destruction complex is nonfunctional and high levels of β-catenin are constitutively available. Other signals released in the tumor microenvironment (i.e.,stromal fibroblasts, brown cells) activate pathways that enhance Wnt target gene regulation. Pathways relevant to colon cancer include signaling through receptor tyrosine kinases (RTK) for epidermal growth factor (EGF) and hepatocyte growth factor/scatter factor (HGF), or through integrin receptors to growth factor receptor-bound protein-2 (Grb2). RTK and integrin signaling activates K-RAS, a GTPase often detected as a mutation-activated oncogene in colon tumors and a pathway that stimulates the formation of the transcription factor activator protein-1 (AP-1).
